Pathway: dUMP biosynthesis
Organism: Bacteroides fragilis (strain ATCC 25285 / DSM 2151 / CCUG 4856 / JCM 11019 / LMG 10263 / NCTC 9343 / Onslow / VPI 2553 / EN-2)

Class: Pyrimidine metabolism

Sub-pathway: dUMP from dCTP (dUTP route)
Step 2 of 2: Deoxyuridine 5'-triphosphate nucleotidohydrolase, gene dut (BF0272), UniProt Q5LIH9, EC 3.6.1.23
  dUTP + H2O = dUMP + diphosphate + H(+) [RHEA:10248]
  Cofactors: Mg(2+)
  Function: This enzyme is involved in nucleotide metabolism: it produces dUMP, the immediate precursor of thymidine nucleotides and it decreases the intracellular concentration of dUTP so that uracil cannot be incorporated into DNA.
  Evidence for the pathway: by sequence model
